Causal activity model. Organism: Mus musculus.

1. activity of Dmkn [mutant phenotype: PMID 31669414]
   is causally upstream of or within establishment of skin barrier [mutant phenotype: PMID 31669414]
2. activity of Dmkn [mutant phenotype: PMID 31669414]
   is causally upstream of or within inflammatory response [mutant phenotype: PMID 31669414]
3. activity of Dmkn [mutant phenotype: PMID 31669414]
   is causally upstream of or within response to humidity [mutant phenotype: PMID 31669414]
4. activity of Dmkn [mutant phenotype: PMID 31669414]
   is causally upstream of or within skin development [mutant phenotype: PMID 31669414]
5. activity of Dmkn [mutant phenotype: PMID 31669414]
   is causally upstream of or within cornified envelope assembly [mutant phenotype: PMID 31669414]
6. activity of Dmkn [mutant phenotype: PMID 31669414]
   is causally upstream of or within step 7 (cornified envelope assembly) [mutant phenotype: PMID 31669414]
7. cornified envelope assembly
   occurs in: epidermis [PMID 31669414]
8. activity of Dmkn [mutant phenotype: PMID 31669414]
   is causally upstream of or within gene expression [mutant phenotype: PMID 31669414]

Gene products: Dmkn

Model: Dmkn mouse PMID:31669414